Pathway figure: FoxO transcription factors regulate mitochondrial biogenesis
Paper: FoxO transcription factors in mitochondrial homeostasis. Zhiyong Cheng. Biochem J. 2022 Feb 25;479(4):525-536. PMC8883485, F2
Automatic matches of the figure's words to Homo sapiens gene names (unchecked): TFAM, NRF1, SIRT1, CYB5R3, FXN, UROD, HMOX1, PDK4

Caption: (A) In the liver, FoxO1 may induce Hmox1, Fxn, and Urod, which disrupt mitochondrial ETC and NAD/NADH ratio, thereby suppressing NAD-dependent Sirt1-Pgc1α-NRF1-Tfam pathway in mitochondrial biogenesis. Glucagon activated FoxO1 represses NRF1 and accounts for reduced mitochondrial biogenesis in the liver. (B) In contrast with the liver, FoxO1 induces Cyb5r3 and maintains ETC activity and NAD/NADH ratio in the pancreas. It is unclear but of interest whether the FoxO1–Cyb5r3 axis regulates mitochondrial biogenesis via the known NAD-dependent Sirt1-Pgc1α-NRF1-Tfam pathway (indicated by question marks). (C) In the heart, FoxO1 activation due to diabetes causes mitochondrial abnormality by dysregulating PDK4 and CPT1 via a to-be-defined mechanism (indicated by question marks). (D) In cancer cells, FoxO3 suppresses mitochondrial biogenesis and function by inhibiting c-Myc/Tfam signaling cascade.
